Class: enzyme

Ligands:
1. AZ-PRMT5i-1 (inhibitor, inhibition; pIC50 8.3; human; PMID 39080842)
2. DS-437 (inhibitor, inhibition, selective; pIC50 5.2; human; PMID 25893041)
3. EPZ015666 (inhibitor, inhibition, selective; pKi 8.3; human)
4. GSK591 (inhibitor, inhibition, selective; pIC50 8.0; human)
5. LLY-283 (inhibitor, inhibition, selective; pIC50 7.7; human)
6. PF-06939999 (inhibitor, inhibition; human; PMID 34737197)
7. [this target] inhibitor D3 (inhibitor, inhibition; pIC50 7.7; human; PMID 39722476)
8. cmp5 [PMID: 25742700] (inhibitor, inhibition, selective; human; PMID 25742700)
9. navlimetostat (inhibitor, inhibition; pIC50 7.9; human; PMID 35041419)
10. navlimetostat (inhibitor, inhibition; pKd 9.9; human; PMID 35041419)
11. onametostat (inhibitor, inhibition; pKd 9.2; human; PMID 34583982)
12. pemrametostat (inhibitor, inhibition; pIC50 7.3; human; PMID 39722476)
13. ralometostat (inhibitor, binding; pKd 8.7; human; PMID 38595098)
14. ralometostat (inhibitor, binding; pKd 9.5; human; PMID 38595098)
15. ralometostat (inhibitor, inhibition; pIC50 8.1; human; PMID 38595098)

Target: protein arginine methyltransferase 5
Family: Protein arginine N-methyltransferases
Genes: human PRMT5; mouse Prmt5; rat Prmt5